Possible Homo sapiens genes, matched automatically to the figure's text: AHR, CXCR2, EGFR, MARCKS, MUC2, RFX3

Caption: DRUGS TARGETING POTENTIAL SIGNALLING PATHWAYS REGULATING MUCIN SYNTHESIS, MUCUS SECRETION AND MUCOCILIARY CLEARANCE. The flowchart represents the various pathways that can be targeted to decrease mucus accumulation in the airway and reduce mortality in COVID-19 patients. Mucus hypersecretion may occur due to increased mucin synthesis. Aberrant expression of mucin synthesizing genes and mucus hypersecretionoccur as a result of cytokine storm in the hyperinflammatory phase of COVID-19 infection. This will further lead to the activation of various signallings such as IDO dependent KYN AhRsignalling pathway and EGFRmediated MAPK pathway. This flowchart represents important signalling pathways involved in mucus production and suggests the drugs targeting various signalling molecule, which helps to modulate mucus hypersecretion in COVID-19 patients.
Paper: Mucus targeting as a plausible approach to improve lung function in COVID-19 patients. Sarath S. Kumar, et al. Med Hypotheses. 2021 Nov;156:110680-110680. PMC8440041, F2
Pathway figure: Mucus targeting as a plausible approach to improve lung function in COVID-19 patients
